ammosester A, ammosester B, ammosester C, ammosamaic acid cogener biosynthetic gene cluster from Streptomyces uncialis (MIBiG BGC0002343)

Organism: Streptomyces uncialis (NCBI taxon 1048205)
Biosynthetic class: other ('Alkaloid'); ribosomal, RiPP
Locus: LFBV01000006.1, positions 293360-323959. Evidence linking the locus to the compound: Enzymatic assays
Annotation: completeness unknown, quality questionable.

Compounds
- ammosester A: SMILES COC(=O)C1=CC2=C[N+](C)=C3C(N)=C(Cl)C(=N)C(=C23)[NH]1; database ids npatlas:NPA033058
- ammosester B: SMILES COC(=O)C1=NC2=C3C(=C1)C(=O)N(C)C3=C(N)C(Cl)=C2N; database ids npatlas:NPA033059
- ammosester C: SMILES COC(=O)C1=CC2=C(O)N=C3C(N)=C(Cl)C(=N)C(=C23)[NH]1; database ids npatlas:NPA033060
- ammosamaic acid cogener: SMILES CN1C(=O)C2=CC(C(=O)O)=NC3=C2C1=C(N)C(Cl)=C3N; database ids npatlas:NPA033061

Genes, in cluster order
- AB852_23445 (OKH92601.1; 647 aa, + strand): hypothetical protein. predicted role: biosynthetic, additional; domains Trp_halogenase, DAO
- AB852_23450 (OKH92602.1; 145 aa, + strand): hypothetical protein
- AB852_23455 (OKH92603.1; 65 aa, + strand): hypothetical protein
- AB852_23460 (OKH92779.1; 589 aa, + strand): hypothetical protein
- AB852_23465 (OKH92604.1; 821 aa, + strand): hypothetical protein. predicted role: biosynthetic, additional; domains Lant_dehydr_N
- AB852_23470 (OKH92780.1; 759 aa, + strand): hypothetical protein. predicted role: biosynthetic, additional; domains Lant_dehydr_N
- AB852_23475 (OKH92605.1; 508 aa, + strand): hypothetical protein
- AB852_23480 (OKH92606.1; 892 aa, + strand): lantibiotic dehydratase
- AB852_23485 (OKH92607.1; 438 aa, + strand): hypothetical protein
- AB852_23490 (OKH92608.1; 370 aa, + strand): hypothetical protein
- AB852_23495 (OKH92781.1; 361 aa, + strand): FAD-dependent oxidoreductase. predicted role: biosynthetic, additional; domains DAO
- AB852_23500 (OKH92609.1; 221 aa, + strand): hypothetical protein
- AB852_23510 (OKH92610.1; 217 aa, + strand): NADPH-dependent FMN reductase
- AB852_23515 (OKH92611.1; 831 aa, + strand): hypothetical protein
- AB852_23520 (OKH92782.1; 395 aa, + strand): peptidase M20. predicted role: biosynthetic, additional
- AB852_23525 (OKH92612.1; 255 aa, - strand): hypothetical protein
- AB852_23530 (OKH92613.1; 205 aa, - strand): hypothetical protein. predicted role: regulatory
- AB852_23535 (OKH92783.1; 334 aa, + strand): hypothetical protein. predicted role: biosynthetic, additional
- AB852_23540 (OKH92614.1; 524 aa, + strand): hypothetical protein
- AB852_23545 (OKH92784.1; 253 aa, + strand): hypothetical protein. predicted role: other

References: PMID 33982054